Network: Mutation-caused aberrant Abeta to transport of calcium
KEGG network element N01003, Homo sapiens
Type: Variant

Definition:
APP* -> Abeta -> NMDAR -> Ca2+ -- MCU -> Ca2+(mito) -- MPTP -> CYCS

Steps:
Step 1: APP* leads to Abeta (Amyloid beta protein 42, Amyloid beta protein 40).
Step 2: Abeta activates NMDAR (GRIN1+(GRIN2A, GRIN2B, GRIN2C, GRIN2D)).
Step 3: NMDAR leads to Ca2+ (Calcium cation).
Step 4: Ca2+ is converted or moved to Ca2+(mito) (Calcium cation) by MCU.
Step 5: Ca2+(mito) binds MPTP (VDAC1, VDAC2, VDAC3, SLC25A4, SLC25A5, SLC25A6, SLC25A31).
Step 6: MPTP leads to CYCS.

Variants:
  351v1 (APP*)  APP mutation

Metabolites:
  Beta-amyloid protein 42 (C16515)
  Beta-amyloid protein 40 (C16514)
  Calcium cation (C00076)
  Calcium cation (C00076)

Genes:
  APP; amyloid beta precursor protein (GeneID 351)
  GRIN1; glutamate ionotropic receptor NMDA type subunit 1 (GeneID 2902)
  GRIN2A; glutamate ionotropic receptor NMDA type subunit 2A (GeneID 2903)
  GRIN2B; glutamate ionotropic receptor NMDA type subunit 2B (GeneID 2904)
  GRIN2C; glutamate ionotropic receptor NMDA type subunit 2C (GeneID 2905)
  GRIN2D; glutamate ionotropic receptor NMDA type subunit 2D (GeneID 2906)
  MCU; mitochondrial calcium uniporter (GeneID 90550)
  VDAC1; voltage dependent anion channel 1 (GeneID 7416)
  VDAC2; voltage dependent anion channel 2 (GeneID 7417)
  VDAC3; voltage dependent anion channel 3 (GeneID 7419)
  SLC25A4; solute carrier family 25 member 4 (GeneID 291)
  SLC25A5; solute carrier family 25 member 5 (GeneID 292)
  SLC25A6; solute carrier family 25 member 6 (GeneID 293)
  SLC25A31; solute carrier family 25 member 31 (GeneID 83447)
  CYCS; cytochrome c, somatic (GeneID 54205)

Network maps:
  Alzheimer disease (nt06460)
  Pathways of neurodegeneration (nt06466)

Pathways:
  Alzheimer disease (hsa05010)

Diseases:
  Alzheimer disease (H00056)

References:
  Sanz-Blasco S et al. Mitochondrial Ca2+ overload underlies Abeta oligomers neurotoxicity providing an unexpected mechanism of neuroprotection by NSAIDs. PLoS One 3:e2718 (2008) doi:10.1371/journal.pone.0002718
  Popugaeva E et al. Dysregulation of Intracellular Calcium Signaling in Alzheimer's Disease. Antioxid Redox Signal 29:1176-1188 (2018) doi:10.1089/ars.2018.7506
